cardiolipin biosynthesis I

Source: MetaCyc pathway diagram

Identifier: PWY-5668

Processes:
1. a CDP-diacylglycerol + sn-glycerol 3-phosphate => CMP + 1-(3-sn-phosphatidyl)-sn-glycerol 3-phosphate + H+
   catalysed by: mitochondrial CDP-diacylglycerol--glycerol-3-phosphate 3-phosphatidyltransferase; phosphatidylglycerolphosphate synthase (needs or is activated by Triton X-100, Mn2+) (inhibited by Ca2+); PGPS1 (needs or is activated by Triton X-100 [chloroplast], Mn2+ [chloroplast]) (inhibited by Ca2+ [chloroplast]); PgsA; phosphatidylglycerolphosphate synthase [mitochondrion] (needs or is activated by Mn2+ [mitochondrion], Triton X-100 [mitochondrion]); PgsA [plasma membrane] (needs or is activated by Mg2+ [plasma membrane]) (inhibited by L-glyceraldehyde 3-phosphate [plasma membrane], a CDP-diacylglycerol [plasma membrane], Ca2+ [plasma membrane], sn-glycerol 3-phosphate [plasma membrane])
2. 1-(3-sn-phosphatidyl)-sn-glycerol 3-phosphate + H2O => phosphate + an L-1-phosphatidyl-sn-glycerol
   catalysed by: PgpA [plasma membrane]; PgpC [plasma membrane] (needs or is activated by Mg2+ [plasma membrane]) (inhibited by NaF [plasma membrane], phosphate [plasma membrane], Hg2+ [plasma membrane]); phosphatidylglycerolphosphate phosphatase [mitochondrion] (needs or is activated by Mg2+ [mitochondrion]) (inhibited by Mn2+ [mitochondrion], Triton X-100 [mitochondrion]); PgpB; PgpB [plasma membrane]
3. 2 an L-1-phosphatidyl-sn-glycerol => glycerol + a cardiolipin
   catalysed by: ClsB (needs or is activated by phosphate) (inhibited by a cardiolipin, a 1,2-diacyl-sn-glycerol 3-phosphate); ClsA [plasma membrane] (needs or is activated by an L-1-phosphatidylethanolamine [plasma membrane], a 3-O-sn-phosphatidyl-L-serine [plasma membrane], a 1-phosphatidyl-1D-myo-inositol [plasma membrane], phosphate [plasma membrane]) (inhibited by a cardiolipin [plasma membrane], 1,2-dimyristoyl-sn-glycerol 3-phosphate [plasma membrane], dipalmitoyl phosphatidate [plasma membrane], 1-stearoyl-2-stearoyl-sn-glycerol 3-phosphate [plasma membrane])
